Automatic matches of the figure's words to Homo sapiens gene names (unchecked): ANGPT2, VPS51, GABPA, NFE2L2, KEAP1, HMOX1

Caption: Schematic diagram depicting the effects of ASIV on cardiac hypertrophy via activating the Nrf2/HO-1 signaling pathway in vivo and in vitro. Stimulation due to AAC surgery and Ang II-induced ROS production. ASIV intervention activated Nrf2 and promoted the expression of the downstream antioxidant gene HO-1, inhibiting the production of ROS and, thus, ameliorating oxidative stress and damage and, ultimately, cardiac hypertrophy.
Paper: Astragaloside IV Exerts a Myocardial Protective Effect against Cardiac Hypertrophy in Rats, Partially via Activating the Nrf2/HO-1 Signaling Pathway. Pei Nie, et al. Oxid Med Cell Longev. 2019;2019:4625912. PMC6594267, F8
Pathway figure: Schematic diagram depicting the effects of ASIV on cardiac hypertrophy via activating the Nrf2/HO-1 signaling pathway in vivo and in vitro
